Caption: Generalized pathway of lipid metabolism.Notes: Cytoplasmic nonesterified fatty acids are rapidly converted to fatty acyl-CoA, which may proceed to undergo β-oxidation or serve as a substrate for either TAG or phospholipid synthesis. Following β-oxidation, acetyl-CoA enters the tricarboxylic acid cycle; the produced NADH and FADH2 participate in the ETC. Complex I of the ETC leaks injurious ROS.Abbreviations: TAG, triacylglycerol; CoA, coenzyme A; TCA, tricarboxylic acid; NADH, nicotinamide adenine dinucleotide; FADH2, flavin adenine dinucleotide; ROS, reactive oxygen species; ATP, adenosine triphosphatase; ETC, electron transport chain.
Paper: A lipid-rich gestational diet predisposes offspring to nonalcoholic fatty liver disease: a potential sequence of events. Alexandria N Hughes, et al. Hepat Med. 2014;6:15-23. PMC3953741, Figure 1
Pathway figure: Generalized pathway of lipid metabolism.Notes: Cytoplasmic nonesterified fatty acids are rapidly converted to fatty acyl-CoA, which may proceed to undergo Beta-oxidation or serve as a substrate for either TAG or phospholipid synthesis
